Organism: Arabidopsis thaliana
Source: AGRIS AtRegNet

Targets (1):
- IRX9 (AT2G37090), Nucleotide-diphospho-sugar transferases superfamily protein: direct, Taylor-Teeples et al. 2014, PMID 25533953

Regulon: HAT1 regulon
Regulator gene: AT4G17460, Homeobox-leucine zipper protein 4 (HB-4) / HD-ZIP protein
